Caption: Leukemia cells exhibit elevated levels of STMN1 compared with healthy hematopoietic cells, promoting cell cycle progression, clonogenic potential, and enhanced survival. In its non-phosphorylated (active) form, STMN1 induces microtubule catastrophe and sequesters α- and β-tubulin dimers, preventing their polymerization. In its phosphorylated (inactive) form, particularly at serine 16 or 63, STMN1 facilitates microtubule polymerization. Signal transduction pathways mediated by tyrosine kinase receptors (TKR), calcium, and cAMP activate various kinases capable of phosphorylating (P) and inhibiting STMN1’s functions (kinase-mediated signaling). Key kinases include cyclin-dependent kinase (CDK), mitogen-activated protein kinase (MAPK), phosphoinositide 3-kinase (PI3K), aurora kinase B (AURKB), protein kinase A (PKA), and Ca2+/calmodulin-dependent protein kinases (CamKs). Conversely, phosphatase-mediated signaling, involving enzymes such as protein phosphatase 2A (PP2A), protein phosphatase 2B (PP2B), and phosphoprotein phosphatase 1 (PP1), dephosphorylates STMN1. The dynamic alternation between the phosphorylated and dephosphorylated states of STMN1 regulates microtubule dynamics. Recent studies have shown that drugs targeting microtubule dynamics, such as paclitaxel, eribulin, and C2E1, induce STMN1 phosphorylation at serine 16, thereby inhibiting its function in acute leukemia cell models. The precise mechanisms underlying this effect remain to be fully elucidated
Paper: New molecular targets in acute leukemias: cytoskeletal regulatory proteins. João Agostinho Machado-Neto, et al. Biochem Soc Trans. 2025 Oct;NA(NA). PMC12599255, F1
Pathway figure: Targeting microtubule dynamics via stathmin 1 (STMN1) modulation in leukemia
